Curated chemical-gene interactions, Comparative Toxicogenomics Database
Organism: Equus caballus

The compound results in increased activity of protein:
- CASP3, CASP8, CASP9 (PMID 26772157)

Effects on cell and tissue processes:
- the compound results in increased apoptotic process, in Skin, Cell Line, Tumor (PMID 26772157)
- the compound results in increased phosphatidylserine exposure on apoptotic cell surface, in Skin, Cell Line, Tumor (PMID 26772157)

Compound: 28-O-acetylbetulin-3-ylglucopyranoside (MeSH C000599179)
